Reaction: (R)-2-hydroxyglutarate (MNXM1094088) + NADP(+) (MNXM5) = 2-oxoglutarate (MNXM1368744) + H(+) (MNXM1) + NADPH (MNXM738702)
Mass and charge balanced.

The same reaction in each source database:
- MetaCyc: (R)-2-hydroxyglutarate + NADP+ <= 2-oxoglutarate + NADPH + H+
- Rhea: (R)-2-hydroxyglutarate + NADP(+) = 2-oxoglutarate + NADPH + H(+)
- SABIO-RK: H+ + NADPH + 2-Oxoglutarate = NADP+ + (R)-2-Hydroxyglutarate

Names: 2-oxoglutarate reductase; isocitrate dehydrogenase (NADP(+))
EC numbers: 1.1.1.399 (2-oxoglutarate reductase); 1.1.1.42 (isocitrate dehydrogenase (NADP(+)))
Source identifiers: MetaCyc RXN-23775, Rhea 51192, SABIO-RK 11760
MetaNetX MNXR129206
